Automatic matches of the figure's words to Homo sapiens gene names (unchecked): VEGFC, FOSB, JUN, FOSL1, VEGFB, CXCL8, MAPK10, STAT3, JUNB, MAPK1, MAPK3, MAPK8, MAPK14, FOSL2, NFKB1, NFKB2, FOS, JUND, RELB, MAPK13, VEGFD, PGF, VEGFA, MAPK12, MAPK11, MAPK9, REL, RELA

Caption: Factors contributing to the acquisition of the hallmarks of cancer in a solid tumour cell. This schematic shows only some of the critical and complex interactions involved in carcinogenesis. Mutations in genes coding for key regulators of cell cycle, growth and proliferation (green stars) arise due to insult from both exogenous and endogenous sources. These mutations (genetic instability) are likely to work synergistically to produce a solid tumour. Tumour promoting inflammation plays a key part in tumour development and has a role in sustaining proliferation and in activating invasion and metastasis. STAT3, NF-κB and AP-1 are transcription factors found within tumour-associated macrophages (TAMs), the tumour microenvironment and the tumour cell itself which lead to the activation of IL-8 and VEGF. IL-8 and VEGF are also activated by hypoxia and play key roles in inducing angiogenesis. (Me) = gene promoter methylation which can result in silencing of TSGs. (GF) = growth factor binding to its receptor and activating the MAPK pathway, resulting in cell proliferation. ROS = reactive oxygen species, shown here to be produced by mitochondria in the cytoplasm as part of normal cellular metabolism. (Deregulation of cellular energetics [Dereg. Cell Energetics] is also depicted, whereby the tumour cell switches from aerobic respiration in the mitochondria to anaerobic glycolysis within the cell cytoplasm. This metabolic alteration is thought to play a role in carcinogenesis)
Paper: Review: the Contribution of both Nature and Nurture to Carcinogenesis and Progression in Solid Tumours. Iain Joseph Hyndman. Cancer Microenviron. 2016 Apr;9(1):63-69. PMC4842185, Fig. 1
Pathway figure: Factors contributing to the acquisition of the hallmarks of cancer in a solid tumour cell
